Possible Homo sapiens genes, matched automatically to the figure's text: CYP11A1, CYP17A1, CYP19A1

Caption: Schematic representation of the steroidogenic pathways. Pathway 1. The activated metabolic pathway in GDM women with normal weight compared to NGT women with normal weight is indicated by red arrows. Steroid hormones that showed a higher concentration in GDM women with normal weight are shown in the box with small red arrows. The red box indicates a higher product/precursor ratio in GDM women with normal weight. The green box indicates a lower product/precursor ratio in GDM women with normal weight. Pathway 2. The activated metabolic pathway in GDM women with overweight compared to GDM women with normal weight is indicated by green arrows. Steroid hormones that showed a lower concentration in women with GDM with overweight are shown in the box with small green arrows. The red box indicates a higher product/precursor ratio in GDM women with overweight. The green box indicates a lower product/precursor ratio in GDM women with overweight. GDM, gestational diabetes mellitus; NGT, normal glucose tolerance.
Paper: Effect of maternal body mass index on the steroid profile in women with gestational diabetes mellitus. Yanni Sun, et al. Front Endocrinol (Lausanne). 2022;13:999154. PMC9681895, F3
Pathway figure: Effect of maternal body mass index on the steroid profile in women with gestational diabetes mellitus
